MNXR166981: reaction in the MetaNetX namespace

Reaction: a fatty acyl-CoA (MNXM1371183) + 15-methylhexadecasphinganine (MNXM97029) = CoA (MNXM727276) + an N-acyl-15-methylhexadecasphinganine (MNXM97031)
Not balanced or not checked.
Compounds:
- a fatty acyl-CoA (MNXM1371183; chebi:77636), C22H31N7O17P3S*, charge -4, SMILES [*]C(=O)SCCNC(=O)CCNC(=O)[C@H](O)C(C)(C)COP(=O)([O-])OP(=O)([O-])OC[C@H]1O[C@@H](N2C=NC3=C2N=CN=C3N)[C@H](O)[C@@H]1OP(=O)([O-])[O-]
- 15-methylhexadecasphinganine (MNXM97029; chebi:70829), C17H38NO2, charge 1, SMILES CC(C)CCCCCCCCCCC[C@@H](O)[C@@H]([NH3+])CO
- CoA (MNXM727276; chebi:57287), C21H32N7O16P3S, charge -4, SMILES CC(C)(COP(=O)([O-])OP(=O)([O-])OC[C@H]1O[C@@H](N2C=NC3=C2N=CN=C3N)[C@H](O)[C@@H]1OP(=O)([O-])[O-])[C@@H](O)C(=O)NCCC(=O)NCCS
- an N-acyl-15-methylhexadecasphinganine (MNXM97031; chebi:70845), C18H36NO3*, charge 0, SMILES [*]C(=O)N[C@@H](CO)[C@H](O)CCCCCCCCCCCC(C)C

The same reaction in each source database:
- Rhea 34603: 15-methylhexadecasphinganine + a fatty acyl-CoA = an N-acyl-15-methylhexadecasphinganine + CoA + H(+)
